Retinaldehyde
Cricetulus griseus, Comparative Toxicogenomics Database, MeSH D012172

Interactions in context:
- AKR1B8 protein results in increased reduction of Retinaldehyde (PMID 19014918)
